# The Imidazolinium-based Multiblock Amphiphile Anion Carrier (IMA-AC) Family. (TC 2.B.39)

Transporter Classification Database family. Class 2: Electrochemical Potential-driven Transporters; subclass 2.B: Nonribosomally synthesized porters.

The Imidazolinium-based Multiblock Amphiphile Anion Transporter (IMA-AC) Family Synthetic anion transporters are useful for biological applications. Imidazolinium was introduced as an anion recognition site to multiblock amphiphilic structures that consist of octa(ethylene glycol) and aromatic units. Ion transport assays using halide-sensitive lucigenin and pH-sensitive 8-hydroxypyrene-1,3,6-trisulfonate (HPTS) revealed that imidazolinium-based multiblock amphiphile ( IMA) transports anions and shows high selectivity for nitrate. Temperature-dependent ion transport assays indicated that IMA works as a mobile carrier. 1H NMR titration experiments indicated that the C2 proton of the imidazolinium ring recognizes anions via hydrogen bonds. All-atom molecular dynamics simulations revealed a dynamic feature of IMA within the membranes during ion transport (Mori et al. 2020).